Nucleotides released from AB1–42-treated microglial cells increase cell migration and AB1–42 uptake through P2Y2 receptor activation
Nucleotides released from Aβ1–42-treated microglial cells increase cell migration and Aβ1–42 uptake through P2Y2 receptor activation. Hye Jung Kim, et al. J Neurochem. ;121(2):228-238. PMC3323761, F7

Binding of Aβ1–42 to microglial cells (1) causes ATP release (2) and Aβ-induced upregulation of P2Y2R expression and ATP-induced P2Y2R activation (3). P2Y2R activation regulatesAβ1–42 uptake by microglial cells through P2Y2R interaction with αv integrins and perhaps other proteins that results in activation of the downstream signaling molecules Rac1 and Src1 (4).
